# D-Sorbose
KEGG compound C00764
Also called: D-xylo-Hexulose

Properties
* Formula: C6H12O6
* Exact mass: 180.0634
* Mol weight: 180.16

Reactions
* D-Iditol + NAD+ <=> D-Sorbose + NADH + H+ (R02896, EC 1.1.1.15)
* D-Tagatose <=> D-Sorbose (R10818, EC 5.1.3.31)

Classification
* Compounds with biological roles > Carbohydrates > Monosaccharides > Ketoses

Comment
* Sorbose
* L-Sorbose

Cross-references
* CAS: 3615-56-3
* PubChem: 4026
* PDB-CCD: HVC[PDBj]
* NIKKAJI: J94.872A
